Myf5 (MGI:MGI:97252)
GO-CAM causal activity model. Organism: Mus musculus.

Annotated activities:
- Myf5 has DNA-binding transcription activator activity, RNA polymerase II-specific; input Klhl40 [direct assay: PMID 24361185]
- Myf5 has DNA-binding transcription factor activity, RNA polymerase II-specific [author statement supported by traceable reference: PMID 1846704]
- Myf5 acts causally upstream of or within muscle organ morphogenesis [genetic interaction: PMID 19531352]
- Myf5 acts causally upstream of or within extracellular matrix organization (occurs in somite 08 dermomyotome) [mutant phenotype: PMID 16554364]
- Myf5 acts causally upstream of or within muscle organ development (results in development of vertebral axis musculature) [genetic interaction: PMID 15634692]
- Myf5 acts causally upstream of or within extracellular matrix organization (occurs in somite 11 dermomyotome) [mutant phenotype: PMID 16554364]
- Myf5 acts causally upstream of or within extracellular matrix organization (occurs in somite 10 dermomyotome) [mutant phenotype: PMID 16554364]
- Myf5 acts causally upstream of or within extracellular matrix organization (occurs in somite 12 dermomyotome) [mutant phenotype: PMID 16554364]
- Myf5 acts causally upstream of or within skeletal muscle cell differentiation [mutant phenotype: PMID 22147266]
- Myf5 acts causally upstream of or within extracellular matrix organization (occurs in somite 09 dermomyotome) [mutant phenotype: PMID 16554364]
- Myf5 acts causally upstream of or within muscle organ development [mutant phenotype: PMID 8587605]
- Myf5 acts causally upstream of or within camera-type eye development (results in development of extrinsic ocular muscle) [mutant phenotype: PMID 19531352]
- Myf5 acts causally upstream of or within skeletal muscle tissue development [mutant phenotype: PMID 19531352]
- Myf5 acts causally upstream of or within somitogenesis [mutant phenotype: PMID 10929709]
- Myf5 acts causally upstream of or within muscle tissue morphogenesis [genetic interaction: PMID 19531352]
- Myf5 acts causally upstream of or within embryonic skeletal system morphogenesis [mutant phenotype: PMID 10929709]
- Myf5 acts causally upstream of or within positive regulation of transcription by RNA polymerase II [mutant phenotype: PMID 22638570]
- Myf5 acts causally upstream of or within ossification [mutant phenotype: PMID 8587605]
- Myf5 acts causally upstream of or within cartilage condensation (occurs in rib pre-cartilage condensation) [mutant phenotype: PMID 8565825]
- Myf5 acts causally upstream of or within skeletal muscle tissue development (results in development of skeletal musculature) [genetic interaction: PMID 8269513]
- Myf5 acts causally upstream of or within regulation of cell-matrix adhesion [mutant phenotype: PMID 16554364]
- Myf5 has sequence-specific DNA binding [direct assay: PMID 22638570]
Other statements:
- Myf5 (located in nucleus) [author statement supported by traceable reference: PMID 1846704]